Possible Homo sapiens genes, matched automatically to the figure's text: CDH1, HOTAIR, PRAF2, CTNNB1, GAL, DKK1, AXL, TRAM1, PDK1, MTOR, DDC, MIR206, EGFR, NANOG, MKKS, NOX1, SMAD3, SOX2, KLF4, STAT3, FN1

Caption: Synthesis of EMT signalling in cSCC based on clinical and experimental studies evaluated in this review (Supplementary Table 1 and 2). The signalling investigated by cell line-based studies was merged in this EMT pathway map under the assumption of transferability between the different aetiologies and models. Multiple changes can induce EMT in cSCC. Hormonal, cytokine, growth factor, ECM signalling all contribute cooperatively to the extent and nature of the EMT programme. Central signalling hubs such as Akt, MKKs or NFκB are attractive drug targets that could be used to attenuate EMT in cSCC []
Paper: A tEMTing target? Clinical and experimental evidence for epithelial-mesenchymal transition in the progression of cutaneous squamous cell carcinoma (a scoping systematic review). Benjamin Genenger, et al. Discov Oncol. 2022 Dec;13:42. PMC9170863, F4
Pathway figure: TEMTing target? Clinical and experimental evidence for epithelial-mesenchymal transition in the progression of cutaneous squamous cell carcinoma (a scoping systematic review)
